Lesiczka2024 - Genome-scale metabolic model of Rickettsia helvetica (BioModels MODEL2404170002): Glycerophospholipid metabolism
Organism: Rickettsia helvetica
3 reactions and 1 gene.
The model assigns no subsystems; reactions are grouped by the KEGG pathway of their KEGG reaction, so a group may be only a fragment of its pathway.

reaction | equation | compartment | EC | gene rule | PMID
Glycerophosphodiester phosphodiesterase (Glycerophosphoethanolamine) | Sn-Glycero-3-phosphoethanolamine + H2O → Ethanolamine + Glycerol 3-phosphate + H+ | cytosol | 3.1.4.2, 3.1.4.46 | - | -
Glycerol 3 phosphate dehydrogenase  NAD | Dihydroxyacetone phosphate + H+ + Nicotinamide adenine dinucleotide - reduced ⇌ Glycerol 3-phosphate + Nicotinamide adenine dinucleotide | cytosol | 1.1.1.8, 1.1.1.94 | Ir9_Rh_01240 | -
Glycerol-3-phosphate dehydrogenase (NADP) | Glycerol 3-phosphate + Nicotinamide adenine dinucleotide phosphate ⇌ Dihydroxyacetone phosphate + H+ + Nicotinamide adenine dinucleotide phosphate - reduced | cytosol | 1.1.1.94 | Ir9_Rh_01240 | -